Zinc (part 2 of 6)
Homo sapiens, Comparative Toxicogenomics Database, MeSH D015032

- [Lead co-treated with Cadmium co-treated with Mercury co-treated with Copper co-treated with Zinc co-treated with Manganese co-treated with Chromium co-treated with Nickel] results in increased cleavage of CASP3 protein (PMID 29115570)
- Luteolin inhibits the reaction [[Lead co-treated with Cadmium co-treated with Mercury co-treated with Copper co-treated with Zinc co-treated with Manganese co-treated with Chromium co-treated with Nickel] results in increased cleavage of CASP3 protein] (PMID 29115570)
- Metipranolol inhibits the reaction [Zinc results in increased cleavage of CASP3 protein] (PMID 16799065)
- SM-1 compound inhibits the reaction [Zinc results in decreased activity of CASP3 protein] (PMID 27488460)
- Zinc affects the reaction [chromium hexavalent ion results in increased activity of CASP3 protein] (PMID 15966574)
- Zinc inhibits the reaction [N,N,N',N'-tetrakis(2-pyridylmethyl)ethylenediamine inhibits the reaction [SLC39A6 mutant form inhibits the reaction [trichostatin A results in increased cleavage of CASP3 protein]]] (PMID 19887557)
- Zinc results in increased cleavage of and results in increased activity of CASP3 protein (PMID 16472982)
- [Lead co-treated with Cadmium co-treated with Mercury co-treated with Copper co-treated with Zinc co-treated with Manganese co-treated with Chromium co-treated with Nickel] results in increased cleavage of CASP9 protein (PMID 29115570)
- Luteolin inhibits the reaction [[Lead co-treated with Cadmium co-treated with Mercury co-treated with Copper co-treated with Zinc co-treated with Manganese co-treated with Chromium co-treated with Nickel] results in increased cleavage of CASP9 protein] (PMID 29115570)
- [PCI 5002 co-treated with Zinc] results in increased expression of CASP9 mRNA (PMID 18593933)
- CAT protein inhibits the reaction [Zinc results in increased abundance of Hydrogen Peroxide] (PMID 25462065)
- CAT protein inhibits the reaction [Zinc results in increased expression of HMOX1 mRNA] (PMID 25462065)
- [PCI 5002 co-treated with Zinc] results in increased expression of CAVIN1 mRNA (PMID 18593933)
- [Zinc co-treated with Tetradecanoylphorbol Acetate] affects the expression of CBLIF mRNA (PMID 16979875)
- [PCI 5002 co-treated with Zinc] results in increased expression of CBX4 mRNA (PMID 18593933)
- [PCI 5002 co-treated with Zinc] results in increased expression of CCDC93 mRNA (PMID 18593933)
- [Zinc co-treated with Tetradecanoylphorbol Acetate] affects the expression of CCL1 mRNA (PMID 16979875)
- [Zinc co-treated with Tetradecanoylphorbol Acetate] affects the expression of CCL18 mRNA (PMID 16979875)
- IL6 promoter polymorphism affects the reaction [Zinc results in decreased expression of CCL2 protein] (PMID 18215484)
- MT1A gene polymorphism affects the reaction [Zinc results in decreased expression of CCL2 protein] (PMID 18215484)
- Zinc inhibits the reaction [Lipopolysaccharides results in increased expression of and results in increased secretion of CCL2 protein] (PMID 21035309)
- Zinc inhibits the reaction [Tetradecanoylphorbol Acetate results in increased expression of and results in increased secretion of CCL2 protein] (PMID 21035309)
- [PCI 5002 co-treated with Zinc] results in increased expression of CCL20 mRNA (PMID 18593933)
- [PCI 5002 co-treated with Zinc] results in increased expression of CCL26 mRNA (PMID 18593933)
- Zinc inhibits the reaction [Glucose results in increased expression of CCN2 protein] (PMID 19369054)
- [PCI 5002 co-treated with Zinc] results in increased expression of CCNA1 mRNA (PMID 18593933)
- [Zinc Acetate results in increased abundance of Zinc] inhibits the reaction [[sodium arsenite results in increased abundance of Arsenic] which results in increased expression of CCNB1 protein] (PMID 36162444)
- [Zinc co-treated with Tetradecanoylphorbol Acetate] affects the expression of CCNB2 mRNA (PMID 16979875)
- Acetylcysteine inhibits the reaction [Zinc deficiency results in decreased expression of CCND1 protein] (PMID 21600978)
- Thioctic Acid inhibits the reaction [Zinc deficiency results in decreased expression of CCND1 protein] (PMID 21600978)
- [PCI 5002 co-treated with Zinc] results in increased expression of CCNE1 mRNA (PMID 18593933)
- [PCI 5002 co-treated with Zinc] results in increased expression of CCNL1 mRNA (PMID 18593933)
- [PCI 5002 co-treated with Zinc] results in increased expression of CCSER2 mRNA (PMID 18593933)
- [PCI 5002 co-treated with Zinc] results in increased expression of CCT6A mRNA (PMID 18593933)
- [Zinc co-treated with pyrithione] inhibits the reaction [N,N,N',N'-tetrakis(2-pyridylmethyl)ethylenediamine promotes the reaction [Calcitriol results in increased expression of CD14 protein]] (PMID 20089671)
- [Zinc co-treated with Tetradecanoylphorbol Acetate] affects the expression of CD4 mRNA (PMID 16979875)
- [Zinc co-treated with Tetradecanoylphorbol Acetate] affects the expression of CD40 mRNA (PMID 16979875)
- [PCI 5002 co-treated with Zinc] results in increased expression of CD55 mRNA (PMID 18593933)
- [Zinc co-treated with Tetradecanoylphorbol Acetate] affects the expression of CD58 mRNA (PMID 16979875)
- [Zinc co-treated with Tetradecanoylphorbol Acetate] affects the expression of CD9 mRNA (PMID 16979875)
- [Zinc co-treated with Tetradecanoylphorbol Acetate] affects the expression of CDC20 mRNA (PMID 16979875)
- [PCI 5002 co-treated with Zinc] results in increased expression of CDC42EP2 mRNA (PMID 18593933)
- [PCI 5002 co-treated with Zinc] results in increased expression of CDC42EP3 mRNA (PMID 18593933)
- [PCI 5002 co-treated with Zinc] results in increased expression of CDCA4 mRNA (PMID 18593933)
- [PCI 5002 co-treated with Zinc] results in increased expression of CDCA5 mRNA (PMID 18593933)
- Zinc inhibits the reaction [[IFNG protein co-treated with TNF protein co-treated with N,N,N',N'-tetrakis(2-pyridylmethyl)ethylenediamine] results in increased cleavage of CDH1 protein] (PMID 16844947)
- [PCI 5002 co-treated with Zinc] results in increased expression of CDK5R1 mRNA (PMID 18593933)
- [PCI 5002 co-treated with Zinc] results in increased expression of CDKN1A mRNA (PMID 18593933)
- [Zinc co-treated with Tetradecanoylphorbol Acetate] affects the expression of CDKN1C mRNA (PMID 16979875)
- [Zinc co-treated with Tetradecanoylphorbol Acetate] affects the expression of CDKN2C mRNA (PMID 16979875)
- [PCI 5002 co-treated with Zinc] results in increased expression of CDYL mRNA (PMID 18593933)
- CEBPA protein inhibits the reaction [Zinc results in increased expression of MT2A mRNA] (PMID 15389791)
- CEBPA protein promotes the reaction [MTF1 protein promotes the reaction [Zinc results in increased expression of MT2A mRNA]] (PMID 17363595)
- CEBPA protein results in increased susceptibility to Zinc (PMID 15389791)
- [PCI 5002 co-treated with Zinc] results in increased expression of CEBPG mRNA (PMID 18593933)
- [PCI 5002 co-treated with Zinc] results in increased expression of CEP95 mRNA (PMID 18593933)
- [PCI 5002 co-treated with Zinc] results in increased expression of CERS6 mRNA (PMID 18593933)
- [PCI 5002 co-treated with Zinc] results in increased expression of CFAP53 mRNA (PMID 18593933)
- [PCI 5002 co-treated with Zinc] results in increased expression of CFAP96 mRNA (PMID 18593933)
- CFB protein binds to Zinc (PMID 23896426)
- CFH protein binds to Zinc (PMID 23896426)
- CFI protein binds to Zinc (PMID 23896426)
- [PCI 5002 co-treated with Zinc] results in increased expression of CGAS mRNA (PMID 18593933)
- [PCI 5002 co-treated with Zinc] results in increased expression of CHAC1 mRNA (PMID 18593933)
- [PCI 5002 co-treated with Zinc] results in increased expression of CHAMP1 mRNA (PMID 18593933)
- [PCI 5002 co-treated with Zinc] results in increased expression of CHD2 mRNA (PMID 18593933)
- [PCI 5002 co-treated with Zinc] results in increased expression of CHMP1B mRNA (PMID 18593933)
- [PCI 5002 co-treated with Zinc] results in increased expression of CHORDC1 mRNA (PMID 18593933)
- [PCI 5002 co-treated with Zinc] results in increased expression of CHSY1 mRNA (PMID 18593933)
- [PCI 5002 co-treated with Zinc] results in increased expression of CHTOP mRNA (PMID 18593933)
- Zinc inhibits the reaction [Tetradecanoylphorbol Acetate results in increased expression of CHUK protein] (PMID 21035309)
- [PCI 5002 co-treated with Zinc] results in increased expression of CITED2 mRNA (PMID 18593933)
- [PCI 5002 co-treated with Zinc] results in increased expression of CKS2 mRNA (PMID 18593933)
- [PCI 5002 co-treated with Zinc] results in increased expression of CLCF1 mRNA (PMID 18593933)
- [PCI 5002 co-treated with Zinc] results in increased expression of CLK1 mRNA (PMID 18593933)
- [PCI 5002 co-treated with Zinc] results in increased expression of CLK3 mRNA (PMID 18593933)
- [PCI 5002 co-treated with Zinc] results in increased expression of CLN8 mRNA (PMID 18593933)
- CLU protein binds to Zinc (PMID 23896426)
- [PCI 5002 co-treated with Zinc] results in increased expression of CLU mRNA (PMID 18593933)
- [Zinc co-treated with Tetradecanoylphorbol Acetate] affects the expression of CMAHP mRNA (PMID 16979875)
- [Zinc co-treated with Tetradecanoylphorbol Acetate] affects the expression of CMKLR1 mRNA (PMID 16979875)
- [PCI 5002 co-treated with Zinc] results in increased expression of CNBP mRNA (PMID 18593933)
- [PCI 5002 co-treated with Zinc] results in increased expression of CNKSR3 mRNA (PMID 18593933)
- [Zinc co-treated with Tetradecanoylphorbol Acetate] affects the expression of CNTN6 mRNA (PMID 16979875)
- [PCI 5002 co-treated with Zinc] results in decreased expression of COA1 mRNA (PMID 18593933)
- [Zinc co-treated with Tetradecanoylphorbol Acetate] affects the expression of COL1A2 mRNA (PMID 16979875)
- [PCI 5002 co-treated with Zinc] results in increased expression of COQ10B mRNA (PMID 18593933)
- CP protein binds to Zinc (PMID 23896426)
- CPN1 protein binds to Zinc (PMID 23896426)
- CPN2 protein binds to Zinc (PMID 23896426)
- [PCI 5002 co-treated with Zinc] results in increased expression of CREB1 mRNA (PMID 18593933)
- [PCI 5002 co-treated with Zinc] results in increased expression of CREBRF mRNA (PMID 18593933)
- [PCI 5002 co-treated with Zinc] results in increased expression of CREM mRNA (PMID 18593933)
- [PCI 5002 co-treated with Zinc] results in increased expression of CRISPLD2 mRNA (PMID 18593933)
- [Zinc co-treated with Aluminum] results in increased expression of CRP protein (PMID 27816692)
- [Zinc co-treated with Copper co-treated with Aluminum] results in increased expression of CRP protein (PMID 27816692)
- [Zinc co-treated with Tetradecanoylphorbol Acetate] affects the expression of CRTAM mRNA (PMID 16979875)
- [Zinc co-treated with Tetradecanoylphorbol Acetate] affects the expression of CSF2 mRNA (PMID 16979875)
- [Zinc co-treated with Tetradecanoylphorbol Acetate] affects the expression of CSF3 mRNA (PMID 16979875)
- [PCI 5002 co-treated with Zinc] results in increased expression of CSNK1D mRNA (PMID 18593933)
- [PCI 5002 co-treated with Zinc] results in increased expression of CSNK1G1 mRNA (PMID 18593933)
- 2-dimethylamino-4,5,6,7-tetrabromo-1H-benzimidazole inhibits the reaction [[Zinc co-treated with pyrithione] promotes the reaction [CSNK2A1 protein binds to SLC39A7 protein]] (PMID 22317921)
- 4,5,6,7-tetrabromobenzotriazole inhibits the reaction [[Zinc co-treated with pyrithione] promotes the reaction [CSNK2A1 protein binds to SLC39A7 protein]] (PMID 22317921)
- [Zinc co-treated with pyrithione] promotes the reaction [CSNK2A1 protein binds to SLC39A7 protein] (PMID 22317921)
- Zinc promotes the reaction [CSNK2A1 protein binds to SLC39A7 protein] (PMID 22317921)
- [PCI 5002 co-treated with Zinc] results in increased expression of CSRNP1 mRNA (PMID 18593933)
- [PCI 5002 co-treated with Zinc] results in increased expression of CSRNP2 mRNA (PMID 18593933)
- [PCI 5002 co-treated with Zinc] results in increased expression of CSRP2 mRNA (PMID 18593933)
- Zinc inhibits the reaction [[IFNG protein co-treated with TNF protein co-treated with N,N,N',N'-tetrakis(2-pyridylmethyl)ethylenediamine] results in increased cleavage of CTNNB1 protein] (PMID 16844947)
- [PCI 5002 co-treated with Zinc] results in increased expression of CXADR mRNA (PMID 18593933)
- [Zinc co-treated with Tetradecanoylphorbol Acetate] affects the expression of CXCL5 mRNA (PMID 16979875)
- [Zinc co-treated with Tetradecanoylphorbol Acetate] affects the expression of CXCL6 mRNA (PMID 16979875)
- 2-(2-amino-3-methoxyphenyl)-4H-1-benzopyran-4-one inhibits the reaction [Zinc results in increased expression of CXCL8 mRNA] (PMID 16373669)
- 2-(2-amino-3-methoxyphenyl)-4H-1-benzopyran-4-one inhibits the reaction [Zinc results in increased expression of CXCL8 protein] (PMID 16373669)
- Cycloheximide inhibits the reaction [Tetradecanoylphorbol Acetate inhibits the reaction [Zinc deficiency results in decreased expression of CXCL8 protein]] (PMID 12812920)
- Dactinomycin inhibits the reaction [Tetradecanoylphorbol Acetate inhibits the reaction [Zinc deficiency results in decreased expression of CXCL8 protein]] (PMID 12812920)
- [PCI 5002 co-treated with Zinc] results in increased expression of CXCL8 mRNA (PMID 18593933)
- pyrazolanthrone inhibits the reaction [Zinc results in increased expression of CXCL8 mRNA] (PMID 16373669)
- pyrazolanthrone inhibits the reaction [Zinc results in increased expression of CXCL8 protein] (PMID 16373669)
- Tetradecanoylphorbol Acetate inhibits the reaction [Zinc deficiency results in decreased expression of CXCL8 protein] (PMID 12812920)
- Zinc deficiency promotes the reaction [Lipopolysaccharides results in increased expression of CXCL8 mRNA] (PMID 30635848)
- Zinc deficiency promotes the reaction [Lipopolysaccharides results in increased secretion of CXCL8 protein] (PMID 30635848)
- Zinc inhibits the reaction [Lipopolysaccharides results in increased expression of and results in increased secretion of CXCL8 protein] (PMID 21035309)
- Zinc inhibits the reaction [Tetradecanoylphorbol Acetate results in increased expression of and results in increased secretion of CXCL8 protein] (PMID 21035309)
- Zinc inhibits the reaction [TNF protein results in increased secretion of CXCL8 protein] (PMID 16606632)
- [PCI 5002 co-treated with Zinc] results in increased expression of CXCR4 mRNA (PMID 18593933)
- [PCI 5002 co-treated with Zinc] results in increased expression of CYLD mRNA (PMID 18593933)
- [PCI 5002 co-treated with Zinc] results in increased expression of CYP3A5 mRNA (PMID 18593933)
- [Zinc co-treated with Tetradecanoylphorbol Acetate] affects the expression of CYP7A1 mRNA (PMID 16979875)
- [PCI 5002 co-treated with Zinc] results in increased expression of CYTH1 mRNA (PMID 18593933)
- [PCI 5002 co-treated with Zinc] results in increased expression of CYTH2 mRNA (PMID 18593933)
- [PCI 5002 co-treated with Zinc] results in increased expression of DAGLB mRNA (PMID 18593933)
- DCD protein binds to Zinc (PMID 23896426)
- [PCI 5002 co-treated with Zinc] results in increased expression of DCLK1 mRNA (PMID 18593933)
- [PCI 5002 co-treated with Zinc] results in increased expression of DCP2 mRNA (PMID 18593933)
- [PCI 5002 co-treated with Zinc] results in increased expression of DCUN1D4 mRNA (PMID 18593933)
- [PCI 5002 co-treated with Zinc] results in increased expression of DDIT3 mRNA (PMID 18593933)
- [PCI 5002 co-treated with Zinc] results in increased expression of DDR2 mRNA (PMID 18593933)
- [PCI 5002 co-treated with Zinc] results in increased expression of DDX10 mRNA (PMID 18593933)
- [PCI 5002 co-treated with Zinc] results in decreased expression of DDX17 mRNA (PMID 18593933)
- [PCI 5002 co-treated with Zinc] results in increased expression of DDX3Y mRNA (PMID 18593933)
- [PCI 5002 co-treated with Zinc] results in increased expression of DEDD2 mRNA (PMID 18593933)
- [PCI 5002 co-treated with Zinc] results in increased expression of DENND3 mRNA (PMID 18593933)
- [PCI 5002 co-treated with Zinc] results in increased expression of DENND5A mRNA (PMID 18593933)
- [PCI 5002 co-treated with Zinc] results in increased expression of DHDH mRNA (PMID 18593933)
- [PCI 5002 co-treated with Zinc] results in increased expression of DISP1 mRNA (PMID 18593933)
- [PCI 5002 co-treated with Zinc] results in increased expression of DLX2 mRNA (PMID 18593933)
- [PCI 5002 co-treated with Zinc] results in increased expression of DNAJA1 mRNA (PMID 18593933)
- [PCI 5002 co-treated with Zinc] results in increased expression of DNAJB1 mRNA (PMID 18593933)
- [PCI 5002 co-treated with Zinc] results in increased expression of DNAJB2 mRNA (PMID 18593933)
- [PCI 5002 co-treated with Zinc] results in increased expression of DNAJB4 mRNA (PMID 18593933)
- [PCI 5002 co-treated with Zinc] results in increased expression of DNAJB6 mRNA (PMID 18593933)
- [PCI 5002 co-treated with Zinc] results in increased expression of DNAJB9 mRNA (PMID 18593933)
- [PCI 5002 co-treated with Zinc] results in increased expression of DNAJC25 mRNA (PMID 18593933)
- [PCI 5002 co-treated with Zinc] results in increased expression of DPP8 mRNA (PMID 18593933)
- DSP protein binds to Zinc (PMID 23896426)
- [PCI 5002 co-treated with Zinc] results in increased expression of DUSP1 mRNA (PMID 18593933)
- [PCI 5002 co-treated with Zinc] results in increased expression of DUSP10 mRNA (PMID 18593933)
- [PCI 5002 co-treated with Zinc] results in increased expression of DUSP16 mRNA (PMID 18593933)
- [PCI 5002 co-treated with Zinc] results in increased expression of DUSP2 mRNA (PMID 18593933)
- [PCI 5002 co-treated with Zinc] results in increased expression of DUSP5 mRNA (PMID 18593933)
- [PCI 5002 co-treated with Zinc] results in increased expression of DUSP8 mRNA (PMID 18593933)
- [PCI 5002 co-treated with Zinc] results in increased expression of E2F6 mRNA (PMID 18593933)
- [PCI 5002 co-treated with Zinc] results in increased expression of EDN1 mRNA (PMID 18593933)
- EEF1A1 protein binds to Zinc (PMID 14534351)
- [PCI 5002 co-treated with Zinc] results in increased expression of EFCAB7 mRNA (PMID 18593933)
- [Zinc co-treated with Tetradecanoylphorbol Acetate] affects the expression of EFNA4 mRNA (PMID 16979875)
- [PCI 5002 co-treated with Zinc] results in increased expression of EFNB2 mRNA (PMID 18593933)
- EGF protein results in increased uptake of Zinc (PMID 1502195)
- Mitomycin inhibits the reaction [EGF protein results in increased uptake of Zinc] (PMID 1502195)
- 4-((3-bromophenyl)amino)-6,7-dimethoxyquinazoline inhibits the reaction [Zinc results in increased phosphorylation of EGFR protein] (PMID 12972402, 15980035, 16410015)
- AG 1879 inhibits the reaction [Zinc results in increased phosphorylation of EGFR protein] (PMID 12915106, 15980035)
- HBEGF protein affects the reaction [Zinc results in increased phosphorylation of EGFR protein] (PMID 12972402)
- N-(2(R)-2-(hydroxamidocarbonylmethyl)-4-methylpentanoyl)-L-tryptophan methylamide inhibits the reaction [Zinc results in increased phosphorylation of EGFR protein] (PMID 12972402)
- N-isobutyl-N-(4-methoxyphenylsulfonyl)glycylhydroxamic acid inhibits the reaction [Zinc results in increased phosphorylation of EGFR protein] (PMID 12972402)
- Zinc results in increased phosphorylation of and results in increased activity of EGFR protein (PMID 16410015)
- Zinc inhibits the reaction [N,N,N',N'-tetrakis(2-pyridylmethyl)ethylenediamine results in increased activity of EGLN1 protein] (PMID 16579968)
- [PCI 5002 co-treated with Zinc] results in increased expression of EGR1 mRNA (PMID 18593933)
- [PCI 5002 co-treated with Zinc] results in increased expression of EGR2 mRNA (PMID 18593933)
- [Zinc co-treated with Tetradecanoylphorbol Acetate] affects the expression of EGR4 mRNA (PMID 16979875)
- [PCI 5002 co-treated with Zinc] results in increased expression of EHD1 mRNA (PMID 18593933)
- [PCI 5002 co-treated with Zinc] results in increased expression of EIF1 mRNA (PMID 18593933)
- [PCI 5002 co-treated with Zinc] results in increased expression of EIF1AD mRNA (PMID 18593933)
- [PCI 5002 co-treated with Zinc] results in increased expression of EIF2AK3 mRNA (PMID 18593933)
- [PCI 5002 co-treated with Zinc] results in increased expression of EIF5 mRNA (PMID 18593933)
- [Zinc co-treated with Tetradecanoylphorbol Acetate] affects the expression of EIF5 mRNA (PMID 16979875)
- [PCI 5002 co-treated with Zinc] results in increased expression of ELF3 mRNA (PMID 18593933)
- [PCI 5002 co-treated with Zinc] results in increased expression of ELF4 mRNA (PMID 18593933)
- [PCI 5002 co-treated with Zinc] results in increased expression of ELL2 mRNA (PMID 18593933)
- [PCI 5002 co-treated with Zinc] results in increased expression of ELOA mRNA (PMID 18593933)
- [PCI 5002 co-treated with Zinc] results in increased expression of EMP1 mRNA (PMID 18593933)
- [PCI 5002 co-treated with Zinc] results in increased expression of ENGASE mRNA (PMID 18593933)
- ENO1 protein binds to Zinc (PMID 14534351)
- Edetic Acid inhibits the reaction [Zinc results in decreased activity of ENPP7 protein] (PMID 12885774)
- [PCI 5002 co-treated with Zinc] results in increased expression of EPG5 mRNA (PMID 18593933)
- [PCI 5002 co-treated with Zinc] results in increased expression of EPHA2 mRNA (PMID 18593933)
- [PCI 5002 co-treated with Zinc] results in increased expression of ERICH1 mRNA (PMID 18593933)
- Zinc inhibits the reaction [Cobalt binds to ESR1 protein] (PMID 14640689)
- [PCI 5002 co-treated with Zinc] results in increased expression of ESYT2 mRNA (PMID 18593933)
- [PCI 5002 co-treated with Zinc] results in increased expression of ETF1 mRNA (PMID 18593933)
- [PCI 5002 co-treated with Zinc] results in increased expression of ETNK1 mRNA (PMID 18593933)
- [PCI 5002 co-treated with Zinc] results in increased expression of ETS1 mRNA (PMID 18593933)
- [PCI 5002 co-treated with Zinc] results in increased expression of ETS2 mRNA (PMID 18593933)
- [PCI 5002 co-treated with Zinc] results in increased expression of EXT1 mRNA (PMID 18593933)
- F12 protein binds to Zinc (PMID 23896426)
- F13B protein binds to Zinc (PMID 23896426)
- F2 protein binds to Zinc (PMID 23896426)
- IL6 promoter polymorphism affects the reaction [Zinc results in decreased expression of FABP4 mRNA] (PMID 18316168)
- MT1A gene polymorphism affects the reaction [Zinc results in decreased expression of FABP4 mRNA] (PMID 18316168)
- [PCI 5002 co-treated with Zinc] results in increased expression of FAM117A mRNA (PMID 18593933)
- [PCI 5002 co-treated with Zinc] results in increased expression of FAM131A mRNA (PMID 18593933)
- [PCI 5002 co-treated with Zinc] results in increased expression of FAM43A mRNA (PMID 18593933)
- [PCI 5002 co-treated with Zinc] results in increased expression of FAM53C mRNA (PMID 18593933)
- [PCI 5002 co-treated with Zinc] results in increased expression of FAM83D mRNA (PMID 18593933)
- [PCI 5002 co-treated with Zinc] results in increased expression of FBXL12 mRNA (PMID 18593933)
- [PCI 5002 co-treated with Zinc] results in increased expression of FBXL14 mRNA (PMID 18593933)
- [PCI 5002 co-treated with Zinc] results in increased expression of FBXO28 mRNA (PMID 18593933)
- [PCI 5002 co-treated with Zinc] results in increased expression of FBXO30 mRNA (PMID 18593933)
- [PCI 5002 co-treated with Zinc] results in increased expression of FBXO32 mRNA (PMID 18593933)
- [PCI 5002 co-treated with Zinc] results in increased expression of FBXO33 mRNA (PMID 18593933)
- [PCI 5002 co-treated with Zinc] results in increased expression of FBXW10 mRNA (PMID 18593933)
- [PCI 5002 co-treated with Zinc] results in increased expression of FBXW10B mRNA (PMID 18593933)
- [PCI 5002 co-treated with Zinc] results in increased expression of FBXW7 mRNA (PMID 18593933)
- FCN3 protein binds to Zinc (PMID 23896426)
- [PCI 5002 co-treated with Zinc] results in increased expression of FEM1C mRNA (PMID 18593933)
- [PCI 5002 co-treated with Zinc] results in increased expression of FERMT2 mRNA (PMID 18593933)
- FGA protein binds to Zinc (PMID 23896426)
- [Zinc co-treated with Tetradecanoylphorbol Acetate] affects the expression of FGF16 mRNA (PMID 16979875)
- [PCI 5002 co-treated with Zinc] results in increased expression of FGF2 mRNA (PMID 18593933)
- [PCI 5002 co-treated with Zinc] results in increased expression of FKBP4 mRNA (PMID 18593933)
- [PCI 5002 co-treated with Zinc] results in increased expression of FLCN mRNA (PMID 18593933)
- [Zinc co-treated with Tetradecanoylphorbol Acetate] affects the expression of FMO5 mRNA (PMID 16979875)
- FN1 protein binds to Zinc (PMID 23896426)
- [Zinc co-treated with Tetradecanoylphorbol Acetate] affects the expression of FN1 mRNA (PMID 16979875)
- [PCI 5002 co-treated with Zinc] results in increased expression of FNIP1 mRNA (PMID 18593933)
- [PCI 5002 co-treated with Zinc] results in increased expression of FOS mRNA (PMID 18593933)
- [PCI 5002 co-treated with Zinc] results in increased expression of FOSB mRNA (PMID 18593933)
- [PCI 5002 co-treated with Zinc] results in increased expression of FOSL1 mRNA (PMID 18593933)
- [PCI 5002 co-treated with Zinc] results in increased expression of FOSL2 mRNA (PMID 18593933)
- [Zinc co-treated with Tetradecanoylphorbol Acetate] affects the expression of FOSL2 mRNA (PMID 16979875)
- [PCI 5002 co-treated with Zinc] results in decreased expression of FOXA1 mRNA (PMID 18593933)
- [PCI 5002 co-treated with Zinc] results in increased expression of FOXN2 mRNA (PMID 18593933)
- Wortmannin inhibits the reaction [Zinc affects the localization of FOXO1 protein] (PMID 16973122)
- Wortmannin inhibits the reaction [Zinc results in increased phosphorylation of FOXO1 protein] (PMID 16973122)
- Wortmannin inhibits the reaction [Zinc results in increased phosphorylation of FOXO4 protein] (PMID 16973122)
- [PCI 5002 co-treated with Zinc] results in increased expression of FRAT2 mRNA (PMID 18593933)
- [PCI 5002 co-treated with Zinc] results in increased expression of FRMD4B mRNA (PMID 18593933)
- [PCI 5002 co-treated with Zinc] results in increased expression of FRMD8 mRNA (PMID 18593933)
- [PCI 5002 co-treated with Zinc] results in increased expression of FRS2 mRNA (PMID 18593933)
- [PCI 5002 co-treated with Zinc] results in increased expression of FXR1 mRNA (PMID 18593933)
- [PCI 5002 co-treated with Zinc] results in increased expression of G2E3 mRNA (PMID 18593933)
- [PCI 5002 co-treated with Zinc] results in increased expression of GABARAPL1 mRNA (PMID 18593933)
- [PCI 5002 co-treated with Zinc] results in increased expression of GABPA mRNA (PMID 18593933)
- [PCI 5002 co-treated with Zinc] results in increased expression of GABRE mRNA (PMID 18593933)
- [PCI 5002 co-treated with Zinc] results in increased expression of GADD45B mRNA (PMID 18593933)
- GAPDH protein binds to Zinc (PMID 14534351)
- [PCI 5002 co-treated with Zinc] results in decreased expression of GART mRNA (PMID 18593933)
- [PCI 5002 co-treated with Zinc] results in increased expression of GATA6 mRNA (PMID 18593933)
- [PCI 5002 co-treated with Zinc] results in increased expression of GATAD2A mRNA (PMID 18593933)
- [PCI 5002 co-treated with Zinc] results in increased expression of GCC1 mRNA (PMID 18593933)
- [PCI 5002 co-treated with Zinc] results in increased expression of GCH1 mRNA (PMID 18593933)
- acetyl-valyl-isoleucyl-aspartyl-aldehyde inhibits the reaction [Zinc deficiency results in increased cleavage of GCLC protein] (PMID 23377617)
- Dopamine promotes the reaction [Zinc deficiency results in increased cleavage of GCLC protein] (PMID 23377617)
- Zinc deficiency results in decreased expression of and results in increased cleavage of GCLC protein (PMID 23377617)
- [PCI 5002 co-treated with Zinc] results in increased expression of GCNA mRNA (PMID 18593933)
- [PCI 5002 co-treated with Zinc] results in increased expression of GCNT2 mRNA (PMID 18593933)
- [Zinc co-treated with Tetradecanoylphorbol Acetate] affects the expression of GDF10 mRNA (PMID 16979875)
- [PCI 5002 co-treated with Zinc] results in increased expression of GDF15 mRNA (PMID 18593933)
- [PCI 5002 co-treated with Zinc] results in increased expression of GEM mRNA (PMID 18593933)
- [PCI 5002 co-treated with Zinc] results in increased expression of GFPT1 mRNA (PMID 18593933)
- [PCI 5002 co-treated with Zinc] results in increased expression of GFPT2 mRNA (PMID 18593933)
- Zinc promotes the reaction [GH1 protein binds to PRLR protein] (PMID 12915731)
